SLC22A18 (Homo sapiens): relations recorded in Comparative Toxicogenomics Database
Pathway Commons computed the links between genes from records about chemicals. Many just mean that two genes share a chemical or a treatment in the cited papers.

SLC22A18 has its expression controlled by TGFB1 [PMID 30165855].
SLC22A18 is affected by 17beta-estradiol [PMID 30165855]; 2,3,7,8-tetrachlorodibenzodioxine [PMID 22298810]; 4-phenylbutyric acid [PMID 14583596]; 5-aza-2'-deoxycytidine [PMID 23300844]; Aflatoxin B2 alpha [PMID 30157460]; Arsenic [PMID 25304211]; Arsenic Trioxide [PMID 15725085]; CGP 52608 [PMID 28238834]; Selenium [PMID 19244175]; aflatoxin B1 [PMID 27153756, 30157460]; all-trans-retinoic acid [PMID 23830798, 33167477]; azathioprine [PMID 22623647]; benzo[a]pyrene [PMID 20106945, 21632981, 22316170, 26001963, 26238291, 30157460 and 1 more]; benzo[a]pyrene diol epoxide I [PMID 20382639]; benzo[e]pyrene [PMID 30157460]; bisphenol A [PMID 29275510, 30248606, 31601247, 32156529, 33221593]; bisphenol F [PMID 31601247]; calcitriol [PMID 21592394]; cisplatin [PMID 23300844, 27392435]; copper(II) sulfate [PMID 19549813]; cyclosporin A [PMID 20106945, 21632981, 25562108]; diazinon [PMID 22964155]; doxorubicin [PMID 29803840]; folic acid [PMID 21867686]; formaldehyde [PMID 18045764].
SLC22A18 is affected by fulvestrant [PMID 31601247]; hydrogen peroxide [PMID 20044591]; isotretinoin [PMID 20436886]; ivermectin [PMID 32959892]; methapyrilene [PMID 30157460]; methylarsonous acid [PMID 23487506]; niclosamide [PMID 36318118]; ozone [PMID 35430440]; paracetamol [PMID 29067470]; prothioconazole [PMID 35048155]; quercitrin [PMID 25193878]; silicon dioxide [PMID 25895662]; sunitinib [PMID 31533062]; tert-butyl hydroperoxide [PMID 15336504]; testosterone [PMID 21592394]; urethane [PMID 28818685]; valproic acid [PMID 23179753, 25979313, 28001369, 29154799]; zidovudine [PMID 24292225].
SLC22A18 is in a complex with RORA.